Kinetic measurements of one enzymatic reaction
Oryctolagus cuniculus: indoleamine 2,3-dioxygenase (EC 1.13.11.52). Source: Indoleamine 2,3-dioxygenase. Purification and some properties (PMID 26687).
  - forward direction; tissue small intestine; pH 7.4, 24 °C; concentration(unknown compound) 0.026 to 0.39 mg/ml, Km(Serotonin) 0.0001 M, Vmax 0.002833 mol s^-1 mol^-1

Reaction: O2 + Serotonin <-> Formyl-5-hydroxykynurenamine (SABIO-RK)